Organism: Rhizobiales
Source: RegPrecise 3
Regulator type: Transcription factor
Genomes: Agrobacterium tumefaciens str. C58 (Cereon) (9 genes); Sinorhizobium meliloti 1021 (9 genes)
Most common sites: GTTATCAGACAAC, GTTGTCTGATAAC, GTTGTCAGACATC

Regulated gene orthologs, most conserved first:
- Atu2738 (Nucleoside-diphosphate-sugar epimerases): 2 of 2 genomes (Atu2738, SMa0241)
- Atu2737 (3-hydroxyisobutyrate dehydrogenase and related beta-hydroxyacid dehydrogenases): 2 of 2 genomes (Atu2737, SMa0237)
- Atu2736 (Dihydroxyacid dehydratase/phosphogluconate dehydratase): 2 of 2 genomes (Atu2736, SMa0235)
- Atu2739 (putative D-2-hydroxyglutarate dehydrogenase): 2 of 2 genomes (Atu2739, SMa0244)
- Atu2740 (Transcriptional regulator, GntR family): 2 of 2 genomes (Atu2740, SMa0246)
- Atu2741 (Fumarylacetoacetate (FAA) hydrolase family protein): 2 of 2 genomes (Atu2741, SMa0247)
- Atu2742 (TRAP-type C4-dicarboxylate transport system, small permease component): 2 of 2 genomes (Atu2742, SMa0249)
- Atu2743 (TRAP-type C4-dicarboxylate transport system, large permease component): 2 of 2 genomes (Atu2743, SMa0250)
- Atu2744 (TRAP-type C4-dicarboxylate transport system, periplasmic component): 2 of 2 genomes (Atu2744, SMa0252)

Regulog: Atu2740 - Rhizobiales
Biological process: Sugar utilization
Regulator family: GntR/Others
